Suprofen
Oryctolagus cuniculus, Comparative Toxicogenomics Database, MeSH D013496

Suprofen results in decreased activity of protein:
- DHRS11 (PMID 30926317)
